cyt1 (ZFIN:ZDB-GENE-991008-6)
GO-CAM causal activity model. Organism: Danio rerio.

Annotated activities:
- cyt1 acts causally upstream of or within cell migration involved in gastrulation [PMID 17719025]